LCB2, serine palmitoyltransferase subunit LCB2 (Arabidopsis thaliana)
============================================================

Lipid-related gene in the LIPID MAPS Proteome Database (LMP010571). Gene ID 832432. UniProt Q9LSZ9.

Synonyms: long chain base2; MQM1.6; MQM1_6; SERINE PALMITOYLTRANSFERASE
Alternate names: serine palmitoyltransferase subunit LCB2
EC Number: 2.3.1.50
Catalytic Activity: Palmitoyl-CoA + L-serine = CoA + 3-dehydro-D- sphinganine + CO(2).
Cofactor: Name=pyridoxal 5'-phosphate; Xref=ChEBI:CHEBI:597326; Evidence={ECO:0000250};
Disruption Phenotype: No visible phenotype. Lcb2a and lcb2b double mutant is not viable due to pollen lethality. {ECO:0000269 PubMed:18208516}.
Function: Serine palmitoyltransferase (SPT). The heterodimer formed with LCB1 constitutes the catalytic core. Involved in the regulation of the programmed cell death (PCD) signaling pathway. Plays an important role during male gametogenesis and embryogenesis. {ECO:0000269 PubMed:11726713, ECO:0000269 PubMed:18208516, ECO:0000269 PubMed:21534970}.
Pathway: Lipid metabolism; sphingolipid metabolism.
Similarity: Belongs to the class-II pyridoxal-phosphate-dependent aminotransferase family. {ECO:0000305}.
Subcellular Location: Endoplasmic reticulum membrane {ECO:0000269 PubMed:11726713}; Single-pass membrane protein {ECO:0000269 PubMed:11726713}.
Subunit: Heterodimer with LCB1. Component of the serine palmitoyltransferase (SPT) complex, composed of LCB1 and LCB2 (LCB2a or LCB2b). {ECO:0000269 PubMed:17194770, ECO:0000269 PubMed:18208516}.
Tissue Specificity: Ubiquitous. Detected in leaves, roots, stems, flowers and at a lower level in mature seeds. {ECO:0000269 PubMed:11171191, ECO:0000269 PubMed:11726713, ECO:0000269 PubMed:18208516}.
KEGG pathways: Metabolic pathways; Sphingolipid metabolism
Reactome pathways: Sphingolipid de novo biosynthesis; Sphingolipid metabolism
GO function: pyridoxal phosphate binding (IEA); serine C-palmitoyltransferase activity (IDA)
GO process: apoptotic process (IEA); photomorphogenesis (IMP); pollen development (IMP); regulation of programmed cell death (IMP); sphingosine biosynthetic process (IDA)
GO component: endoplasmic reticulum (IDA); integral component of membrane (IEA); membrane (IDA); vacuole (IDA)
Domains: Aminotransferase, class I/classII; Aminotransferase, class-II, pyridoxal-phosphate binding site; Pyridoxal phosphate-dependent transferase; Pyridoxal phosphate-dependent transferase, major region, subdomain 1; Pyridoxal phosphate-dependent transferase, major region, subdomain 2